MNXR199422: alpha-L-rhamnosidase

Reaction: tilianin (MNXM39958) + beta-L-rhamnose (MNXM5074) = linarin (MNXM39969) + H2O (WATER)
Mass and charge balanced.
Compounds:
- tilianin (MNXM39958; metacycM:CPD-24835), C22H22O10, charge 0, SMILES COC1=CC=C(C2=CC(=O)C3=C(O)C=C(O[C@@H]4O[C@H](CO)[C@@H](O)[C@H](O)[C@H]4O)C=C3O2)C=C1
- beta-L-rhamnose (MNXM5074; chebi:27586), C6H12O5, charge 0, SMILES C[C@@H]1O[C@H](O)[C@H](O)[C@H](O)[C@H]1O
- linarin (MNXM39969; metacycM:CPD-24836), C28H32O14, charge 0, SMILES COC1=CC=C(C2=CC(=O)C3=C(O)C=C(O[C@@H]4O[C@H](CO[C@@H]5O[C@@H](C)[C@H](O)[C@@H](O)[C@H]5O)[C@@H](O)[C@H](O)[C@H]4O)C=C3O2)C=C1
- H2O (WATER; mnx:WATER), H2O, charge 0, SMILES [H]O[H]
EC numbers: 3.2.1.40 (alpha-L-rhamnosidase)

The same reaction in each source database:
- MetaCyc RXN-22602: linarin + H2O => tilianin + beta-L-rhamnopyranose
